MNXR176551: RXN-13001.c

Reaction: 3-hydroxy-eicosatrienoyl [acp] (MNXM484252) = eicosatrienoyl-2-enoyl [acp] (MNXM511713) + H2O (WATER)
Not balanced or not checked.
EC numbers: 4.2.1.-

The same reaction in each source database:
- ModelSEED rxn23304 (RXN-13001.c): 3-hydroxy-eicosatrienoyl [acp] = H2O + eicosatrienoyl-2-enoyl [acp]
